Curated chemical-gene interactions, Comparative Toxicogenomics Database
Organism: Drosophila melanogaster

The compound results in increased expression of mRNA:
- Acbp6, Arpc3B, AttA, AttC, BaraA2, BomBc1, CecC, Cht4, Cht9, Cpr49Ac, cry, Damm, DNaseII, DptB, Drs, exex, Fbp1, Fbp2, Fst, Gba1a, GNBP-like3, hdly, BomS1, BomS2, BomS3, Dso1, Inx7, Irc, Lsp1alpha, Lsp1beta, Lsp1gamma, Lsp2, LysX, mesh, mthl2, Mtk, MtnD, Nazo, NimB1, NimB3, Npc1b, Npc2e, p38b, p38c, p53, PGRP-SD, RSG7, scb, Ser7, Sid, Socs36E, Sp212, SPE, Spn88Eb, Ssk, Strica, Tep2, TotA, TotC, TotM, TotX, Tsf1, Tsp2A (PMID 28621308)

The compound results in decreased expression of mRNA:
- Amnionless, lectin-33A, PGRP-SC1a (PMID 28621308)

Interactions in context:
- CYP4E2 gene mutant form affects the susceptibility to the compound (PMID 28621308)
- MEKK1 gene mutant form affects the susceptibility to the compound (PMID 28621308)

Effects on cell and tissue processes:
- the compound results in increased negative gravitaxis (PMID 28621308)
- P38B gene mutant form affects the reaction [the compound results in increased negative gravitaxis] (PMID 28621308)
- the compound results in increased negative regulation of locomotion involved in locomotory behavior (PMID 28621308)
- P38B gene mutant form affects the reaction [the compound results in increased negative regulation of locomotion involved in locomotory behavior] (PMID 28621308)
- P53 gene mutant form affects the reaction [the compound results in increased negative regulation of locomotion involved in locomotory behavior] (PMID 28621308)

Compound: Formaldehyde (MeSH D005557)
